Reaction: Paragloboside (MNXM1089017) + UDP (MNXM1102128) = (Gal)1 (Glc)1 (GlcNAc)1 (Cer)1 (MNXM1104052) + UDP-alpha-D-galactose (MNXM1104754)
Not balanced or not checked.
Compounds:
- Paragloboside (MNXM1089017; biggM:M02683), C45H79N2O23*, charge 0, SMILES [*]C(=O)N[C@@H](CO[C@@H]1O[C@H](CO)[C@@H](O[C@@H]2O[C@H](CO)[C@H](O)[C@H](O[C@@H]3O[C@H](CO)[C@@H](O[C@@H]4O[C@H](CO)[C@H](O)[C@H](O)[C@H]4O)[C@H](O)[C@H]3NC(C)=O)[C@H]2O)[C@H](O)[C@H]1O)[C@H](O)/C=C/CCCCCCCCCCCCC
- UDP (MNXM1102128; chebi:58223), C9H11N2O12P2, charge -3, SMILES O=C1C=CN([C@@H]2O[C@H](COP(=O)([O-])OP(=O)([O-])[O-])[C@@H](O)[C@H]2O)C(=O)N1
- (Gal)1 (Glc)1 (GlcNAc)1 (Cer)1 (MNXM1104052; biggM:acglcgalgluside_hs), C39H69N2O18*, charge 0, SMILES [*]C(=O)N[C@@H](CO[C@@H]1O[C@H](CO)[C@@H](O[C@@H]2O[C@H](CO)[C@H](O)[C@H](O[C@@H]3O[C@H](CO)[C@@H](O)[C@H](O)[C@H]3NC(C)=O)[C@H]2O)[C@H](O)[C@H]1O)[C@H](O)/C=C/CCCCCCCCCCCCC
- UDP-alpha-D-galactose (MNXM1104754; chebi:66914), C15H22N2O17P2, charge -2, SMILES O=C1C=CN([C@@H]2O[C@H](COP(=O)([O-])OP(=O)([O-])O[C@H]3O[C@H](CO)[C@H](O)[C@H](O)[C@H]3O)[C@@H](O)[C@H]2O)C(=O)N1

The same reaction in each source database:
- BiGG: H+ + UDP C9H11N2O12P2 + Paragloboside = UDPgalactose + (Gal)1 (Glc)1 (GlcNAc)1 (Cer)1

Names: HMR 0875

Source identifiers: BiGG HMR_0875
MetaNetX MNXR158390
